Left side:
- dITP [dITP(4−)]: CHEBI:61382; formula C10H11N4O13P3, charge -4; SMILES O=c1[nH]cnc2c1ncn2[C@H]1C[C@H](O)[C@@H](COP(=O)([O-])OP(=O)([O-])OP(=O)([O-])[O-])O1
- H2O [water]: CHEBI:15377; formula H2O, charge 0; SMILES O
Right side:
- dIDP [2'-deoxyinosine 5'-diphosphate(3−)]: CHEBI:62286; formula C10H11N4O10P2, charge -3; SMILES O=c1[nH]cnc2c1ncn2[C@H]1C[C@H](O)[C@@H](COP(=O)([O-])OP(=O)([O-])[O-])O1
- phosphate [hydrogenphosphate]: CHEBI:43474; formula HO4P, charge -2; SMILES O=P([O-])([O-])O
- H(+) [hydron]: CHEBI:15378; formula H, charge 1; SMILES [H+]
Reaction SMILES (left to right): O=C1NC=NC2=C1N=CN2[C@H]1C[C@H](O)[C@@H](COP(=O)([O-])OP(=O)([O-])OP(=O)([O-])[O-])O1.[H]O[H]>>O=C1NC=NC2=C1N=CN2[C@H]1C[C@H](O)[C@@H](COP(=O)([O-])OP(=O)([O-])[O-])O1.O=P([O-])([O-])O.[H+]
Status: approved, chemically balanced.

Literature: PMID:16216582

These participants make up RHEA:30859: dITP + H2O = dIDP + phosphate + H(+)
